Complex: Cav1.2 voltage-gated calcium channel complex, CACNA2D2-CACNB2 variant
Organism: Homo sapiens
Complex Portal accession: CPX-8864
Also called: Calcium channel, L type, cardiac muscle complex; Cardiac muscle dihydropyridin receptor complex; Cardiac muscle VGCC complex
Assembly: Heterotetramer

Voltage‐gated calcium channel which reacts to membrane depolarization by opening to allow Ca2+ to move down an electrochemical gradient. The L-type, high voltage-activated Cav1.2 channel is responsible for excitation-contraction (E-C) coupling of cardiac and, to some extent, smooth muscle. It relays an excitatory depolarization in the T-tubular membrane to the calcium release channel in the sarcoplasmatic membrane. More specifically, rapid depolarization-induced conformational changes of the complex stimulates calcium efflux from the sarcoplasmatic reticulum through the Ryanodine 2 complex (CPX-3156) calcium release channel, which subsequently triggers the contractile apparatus until the calcium concentration is reduced again due to re-uptake into the sarcoplasmic reticulum by the Ca2+-ATPase, ATP2A1 (O14983).

Properties: Total molecular mass of 540 kDa. The complex is comprised of two distinct portions, a heart-shaped body and a 'finger' domain extending from a density at the tip ('nose') of the body domain. The transmembrane regions of the alpha1 subunits all share the canonical voltage-gated ion channel fold, consisting of four homologous repeats, each containing six transmembrane helices (S1-S6), are interwoven in a domain-swapped manner. The four sets of S5 and S6 segments enclose the central pore domain, which is responsible for the selective Ca2+ permeation. The S1-S4 segments in each repeat constitute the voltage sensing domains that undergo conformational shifts in response to membrane potential changes, transmitting the electric signals to pore gating. Beta subunits bind via their guanylate kinase domain to the alpha1 subunit, increasing folding of the channels and protecting the channels from endoplasmic reticulum‐associated proteasomal degradation. The alpha2delta subunit produces an additional increase in current density. Calmodulin binds to the Q motif of CACNA1C and acts as a Ca2+ sensor. Ca(2+)/CaM mediates a negative feedback regulation of the channel. CaBP1 (Q9NZU7) antagonizes the action of calmodulin by binding to the same sites in the C-terminal domain of CACNA1C.

Gene Ontology: L-type voltage-gated calcium channel complex (GO:1990454); calcium ion transmembrane transport (GO:0070588); positive regulation of muscle contraction (GO:0045933); calcium ion binding (GO:0005509); voltage-gated calcium channel activity (GO:0005245)

Components:
- CACNB2 (Voltage-dependent L-type calcium channel subunit beta-2, UniProt Q08289), 1 copy
- CACNA1C (Voltage-dependent L-type calcium channel subunit alpha-1C, UniProt Q13936), 1 copy
- CACNA2D2 processed chain (Voltage-dependent calcium channel subunit alpha-2/delta-2, UniProt Q9NY47-PRO_0000304637), 1 copy
- CACNA2D2 processed chain (Voltage-dependent calcium channel subunit alpha-2/delta-2, UniProt Q9NY47-PRO_0000304639), 1 copy

Disease: Timothy syndrome is a multi-system disorder characterized by cardiac, hand, facial and neurodevelopmental features that include QT prolongation, webbed fingers and toes, flattened nasal bridge, low-set ears, small upper jaw, thin upper lip, and characteristic features of autism or autistic spectrum disorders. Less than 20 cases have been reported worldwide. Timothy syndrome is caused by mutations in the CACNA1C gene and is inherited as autosomal dominant trait [MONDO:0010979].
Rhea reactions: RHEA:29671
Evidence: biological system reconstruction evidence based on homology evidence used in manual assertion (ECO:0005610)
References: PMID 16299511, PMID 34072954, PMID 27481713, PMID 15111104, PMID 16382099